Juvenile Polyposis Coli
Organism: Homo sapiens
Source: DisGeNet, disease

Members (3):
1. BMPR1A, ENG, SMAD4